cell cycle checkpoint control protein RAD9B
KEGG ortholog K10995
Symbol: RAD9B

## Pathways
* Cellular senescence (map04218)

## Functional classification
* KEGG Orthology (KO) > Brite Hierarchies > Protein families: genetic information processing > DNA repair and recombination proteins
* DNA repair and recombination proteins > Eukaryotic type > Check point factors > Rad9-Hus1-Rad1 complex

## Genes in model organisms
* Homo sapiens (human): RAD9B
* Mus musculus (house mouse): Rad9b
* Rattus norvegicus (rat): Rad9b
* Danio rerio (zebrafish): rad9b

## References
* Dufault VM et al. Identification and characterization of RAD9B, a paralog of the RAD9 checkpoint gene. Genomics 82:644-51 (2003) doi:10.1016/S0888-7543(03)00200-3
